A KEGG module

Reaction steps
1. D-Glucose 1-phosphate => UDP-glucose. UTP + D-Glucose 1-phosphate <=> Diphosphate + UDP-glucose (R00289, EC 2.7.7.64, 2.7.7.9); catalysed by UTP---glucose-1-phosphate uridylyltransferase (UGP3, K22920), UTP---glucose-1-phosphate uridylyltransferase (cugP, K28660). Genes: Arabidopsis UGP3.
2. UDP-glucose => UDP-6-sulfoquinovose. UDP-glucose + Sulfite <=> UDP-6-sulfoquinovose + H2O (R05775, EC 3.13.1.1); catalysed by UDP-sulfoquinovose synthase (SQD1, sqdB, K06118). Genes: Arabidopsis SQD1.
3. UDP-6-sulfoquinovose + 1,2-Diacyl-sn-glycerol => this module. UDP-6-sulfoquinovose + 1,2-Diacyl-sn-glycerol <=> this module + UDP (R06867); catalysed by sulfoquinovosyltransferase (SQD2, K06119). Genes: Arabidopsis SQD2.

Required orthologs, block by block
1. UTP---glucose-1-phosphate uridylyltransferase (UGP3, K22920) or UTP---glucose-1-phosphate uridylyltransferase (cugP, K28660)
2. UDP-sulfoquinovose synthase (SQD1, sqdB, K06118)
3. sulfoquinovosyltransferase (SQD2, K06119)

Logical definition
(K22920,K28660) K06118 K06119

The module described above: Sulfoquinovosyldiacylglycerol (SQDG) biosynthesis, glucose-1P => SQDG
KEGG module M01048
Type: Pathway module

Pathways
* Glycerolipid metabolism (map00561)
* Sulfoquinovose metabolism (map00566)
* Metabolic pathways (map01100)
